Pathway figure: K-RAS pathway in cancer development
Paper: Colorectal Cancer Genetics, Incidence and Risk Factors: In Search for Targeted Therapies. Rodney Hull, et al. Cancer Manag Res. 2020;12:9869-9882. PMC7553623, F2
Text mining of the figure suggests these Homo sapiens genes: EGF, KRAS, EGFR

Caption: K-RAS pathway in cancer development. Mutant K-Tas remains in a permanently active state, which in turn leads to the permanent activation of MAPK signalling. As a result, cells in this state are able to avoid apoptosis and undergo rapid, uncontrolled cell division.
